Pathway figure: Enduring effects of severe developmental adversity, including nutritional deprivation, on cortisol metabolism in aging Holocaust survivors
Paper: Enduring effects of severe developmental adversity, including nutritional deprivation, on cortisol metabolism in aging Holocaust survivors. Rachel Yehuda, et al. J Psychiatr Res. ;43(9):877-883. PMC2749458, F1

Caption: 11β-HSD is 11β-hydroxysteroid dehydrogenase. 11ß-HSD type 1 (mainly located in liver, adipose tissue and brain) catalyses the reduction of inert cortisone to active cortisol; 11ß-HSD type 2 oxidizes active cortisol to inert cortisone in the kidney. 5α- and 5β -reductase are the rate limiting enzymes in the conversions of cortisol to 5α-tetrahydrocortisol (THF) and 5β-THF, respectively, largely occurring in liver, but also the brain. 5β-reductase is also rate limiting in the conversion of cortisone to tetrahydrocortisone (THE).
